A mathematical model (Mammalia)

Compartments: cell (size 1) FMA:70586, GO:0005623

Species
- intracellular glucose: symbol GLC; initial 10; fixed; CHEBI:17234; KEGG C00293
- G6P_F6P: initial 3.71728; KEGG C00092; KEGG C00085; CHEBI:4170; CHEBI:14314; CHEBI:15946
- fructose-6-phosphate: symbol F6P; fixed; CHEBI:15946; KEGG C00085
- fructose-1,6-biphosphate: symbol FBP; initial 0.00063612; CHEBI:16905; KEGG C00354
- glyceraldehyde--phosphate: symbol G3P; fixed; CHEBI:29052; KEGG C00118
- dihydroxyacetone-phosphate: symbol DHAP; fixed; CHEBI:16108; KEGG C00111
- DHAP-G3P pool: symbol DHAP_G3P; initial 0.00262966; CHEBI:16108; CHEBI:29052; KEGG C00111; KEGG C00118

Reactions
1. vgk: intracellular glucose <=> G6P_F6P
   rate = cell * Vgk * (GLC / Sgk)^hGK / (1 + (GLC / Sgk)^hGK)
   KEGG R00725, KEGG R00771, GO:0004347, GO:0004396, EC 5.3.1.9, EC 2.7.1.1
2. vpfk (phosphorylation): G6P_F6P <=> fructose-1,6-biphosphate
   modifier: fructose-6-phosphate (raises the rate)
   rate = cell * Vpfk * (F6P / Spfk)^(hpfk - (hpfk - hact) * FBP / Sfba / (1 + FBP / Sfba)) / ((F6P / Spfk)^(hpfk - (hpfk - hact) * FBP / Sfba / (1 + FBP / Sfba)) + (1 + (FBP / Xpfk)^hx) / (1 + alpha^(hpfk - (hpfk - hact) * FBP / Sfba / (1 + FBP / Sfba)) * (FBP / Xpfk)^hx))
   KEGG R00756, GO:0003872, EC 2.7.1.11
3. vfba (cleavage): fructose-1,6-biphosphate <=> 2 DHAP-G3P pool
   modifiers: glyceraldehyde--phosphate, dihydroxyacetone-phosphate (lowers the rate)
   rate = cell * Vfba * (FBP / Sfba - G3P * DHAP / (Pfba * Qfba * KeqFBA)) / (1 + FBP / Sfba + DHAP / Qfba + G3P * DHAP / (Pfba * Qfba))
   KEGG R01068, EC 4.1.2.13, GO:0004332
4. vgapdh: DHAP-G3P pool => (nothing)
   modifier: glyceraldehyde--phosphate (raises the rate)
   rate = cell * Vgapdh * G3P / (Sgapdh + G3P)
   KEGG R01061, GO:0004365, EC 1.2.1.12

Rules and equations
- sigma = F6P / Spfk
- Vgk = Vgk_min * dw_per_ml / min_to_sec
- Vpfk = Vpfk_min * dw_per_ml / min_to_sec
- Vfba = Vfba_min * dw_per_ml / min_to_sec
- Vgapdh = Vgapdh_min * dw_per_ml / min_to_sec
- F6P = G6P_F6P * KeqGPI / (1 + KeqGPI)
- G3P = DHAP_G3P * KeqTPI / (1 + KeqTPI)
- DHAP = DHAP_G3P - G3P

Parameters
hGK = 1.7; KeqGPI = 0.3; KeqTPI = 0.045455; Sgk = 8 mM; Spfk = 4 mM; Sfba = 0.005 mM; Sgapdh = 0.005 mM; Xpfk = 0.01 mM; alpha = 5; hx = 2.5; hpfk = 2.5; hact = 1
dw_per_ml = 0.3333 gramm per ml; min_to_sec = 60; Vgk_min = 10 mmole per (min kg); Vpfk_min = 100 mmole per (min kg); Vfba_min = 25 mmole per (min kg); Vgapdh_min = 250 mmole per (min kg); Pfba = 0.5 mM; Qfba = 0.275 mM; KeqFBA = 0.1 mM

This is Westermark2003_Pancreatic_GlycOsc_extended (BioModels BIOMD0000000236).

Organism: Mammalia
Publication: PMID 12829470
Annotated as: GO:0006096, KEGG map00010, Reactome REACT_1383

This is the extended model described in eq. 2 of the article:
A model of phosphofructokinase and glycolytic oscillations in the pancreatic beta-cell.
Westermark PO and Lansner A. Biophys J. 2003 Jul;85(1):126-39. PMID: 12829470, doi:10.1016/S0006-3495(03)74460-9
Abstract:
We have constructed a model of the upper part of the glycolysis in the pancreatic beta-cell. The model comprises the enzymatic reactions from glucokinase to glyceraldehyde-3-phosphate dehydrogenase (GAPD). Our results show, for a substantial part of the parameter space, an oscillatory behavior of the glycolysis for a large range of glucose concentrations. We show how the occurrence of oscillations depends on glucokinase, aldolase and/or GAPD activities, and how the oscillation period depends on the phosphofructokinase activity. We propose that the ratio of glucokinase and aldolase and/or GAPD activities are adequate as characteristics of the glucose responsiveness, rather than only the glucokinase activity. We also propose that the rapid equilibrium between different oligomeric forms of phosphofructokinase may reduce the oscillation period sensitivity to phosphofructokinase activity. Methodologically, we show that a satisfying description of phosphofructokinase kinetics can be achieved using the irreversible Hill equation with allosteric modifiers. We emphasize the use of parameter ranges rather than fixed values, and the use of operationally well-defined parameters in order for this methodology to be feasible. The theoretical results presented in this study apply to the study of insulin secretion mechanisms, since glycolytic oscillations have been proposed as a cause of oscillations in the ATP/ADP ratio which is linked to insulin secretion.